Relations of Homo sapiens RSPO4 in Comparative Toxicogenomics Database, through Pathway Commons

RSPO4 is affected by Arsenic [PMID 25304211]; Resveratrol [PMID 23557933]; S-(1,2-dichlorovinyl)-L-cysteine [PMID 35811015]; benzo[a]pyrene [PMID 27901495, 30157460]; ethylparaben [PMID 37690743]; hydralazine [PMID 17183730]; methotrexate [PMID 24449571]; valproic acid [PMID 17183730].